Prolyl 3-hydroxylase 2 (gene LEPREL1, UniProt Q8IVL5, HMDBP08682, locus 3q28); also called Leprecan-like protein 1, Myxoid liposarcoma-associated protein 4

Organism: Homo sapiens
EC: 1.14.11.7
Location: Golgi apparatus; Endoplasmic reticulum
General function: Involved in oxidoreductase activity
Specific function: Shows prolyl 3-hydroxylase activity catalyzing the post-translational formation of 3-hydroxyproline in -Xaa-Pro-Gly-sequences in collagens, especially types II, IV and V (By similarity).
Domains: 2OG-FeII_Oxy (PF03171)

Reactions:
L-proline-[procollagen] + Oxoglutaric acid + Oxygen = trans-3-hydroxy-L-proline-[procollagen] + Succinic acid + CO(2) (experimental data)

Associated metabolites:
Fe2+; 3-Hydroxy-L-proline; Succinic acid (PMID 17139284, 17016423); L-Proline (PMID 17139284, 17016423); Ascorbic acid (PMID 17139284, 17016423); Oxoglutaric acid; Oxygen; 3-Hydroxyproline; Prolyl

Gene Ontology:
Biological process: extracellular matrix organization; negative regulation of cell proliferation; collagen metabolic process; peptidyl-proline hydroxylation
Cellular component: basement membrane; Golgi apparatus; endoplasmic reticulum lumen
Function: binding; catalytic activity; metal ion binding; l-ascorbic acid binding; transition metal ion binding; vitamin binding; cation binding; oxidoreductase activity; iron ion binding; ion binding; oxidoreductase activity, acting on paired donors, with incorporation or reduction of molecular oxygen
Molecular function: procollagen-proline 3-dioxygenase activity; L-ascorbic acid binding; oxidoreductase activity, acting on single donors with incorporation of molecular oxygen, incorporation of two atoms of oxygen; iron ion binding
Process: oxidation reduction; metabolic process

References:
PMID 14702039, PMID 15489334, PMID 16959974, PMID 10449603, PMID 15063763